folate polyglutamylation

Organism: Saccharomyces cerevisiae S288C
Source: YeastPathways SGD 22.5

Identifier: PWY3O-20
Pathway class: Folate Biosynthesis
Linked pathways: 7,8-dihydropteroate -> superpathway of tetrahydrofolate biosynthesis and salvage
Evidence: experimental
References: PMID 1916088, 10799479, 3665922, 18804690, 16700064

Summary:
Folates are heterocyclic compounds based on a pteroic acid skeleton conjugated to one or more glutamate molecules. The biologically active form of folate is tetrahydrofolate (THF), whose metabolic derivatives serve as cofactors that carry and chemically activate one-carbon (1C) units at different levels of oxidation (methyl-THF, methylene-THF, etc.) The 1C units carried by these folate cofactors are utilized in one-carbon metabolism for the biosynthesis of various compounds including methionine, thymidylate, and purines. S. cerevisiae and many other microorganisms are able to synthesize tetrahydrofolate de novo, unlike humans who must acquire it from the environment.

In the folate biosynthesis pathway, dihydrofolate synthetase (Fol3p in S. cerevisiae) adds an initial glutamate molecule to the p-aminobenzoic acid moiety of 7,8-dihydropteroate to form 7,8-dihydrofolate. This compound is then reduced by dihydrofolate reductase (Dfr1p) to tetrahydrofolate, which can subsequently be converted to a 1C unit-carrying THF derivative. The folates produced in this pathway are subject to further glutamylation by folylpolyglutamate synthetase (Met7p), which catalyzes ATP-dependent extension of the glutamate side chain to yield folate polyglutamates. Polyglutamylation is thought to increase the affinity of intracellular folates for folate-dependent enzymes and prevent their efflux out of cells and organelles. Lending to the importance of polyglutamylation for folate coenzyme function, fol3 null mutants require folinic acid supplementation for growth and met7 null mutants are respiratory-deficient and auxotrophic for methionine.

References: [PMID 3665922][PMID 18804690][PMID 16700064][PMID 10799479]

Reaction steps:
1. L-glutamate + 7,8-dihydropteroate + ATP => H+ + 7,8-dihydrofolate monoglutamate + phosphate + ADP (EC 6.3.2.12; DIHYDROFOLATESYNTH-RXN)
   enzyme: dihydrofolate synthase, encoded by FOL3 (YMR113W)
2. a 7,8-dihydrofolate + NADPH + H+ => a tetrahydrofolate + NADP+ (EC 1.5.1.3; DIHYDROFOLATEREDUCT-RXN)
   enzyme: dihydrofolate reductase, encoded by DFR1 (YOR236W)
3. L-serine + a tetrahydrofolate <=> glycine + a 5,10-methylenetetrahydrofolate + H2O (EC 2.1.2.1; GLYOHMETRANS-RXN)
   enzyme: glycine hydroxymethyltransferase, encoded by SHM1 (YBR263W); evidence: experimental, PMID 8132653
   enzyme: serine hydroxymethyltransferase, encoded by SHM2 (YLR058C); evidence: experimental, PMID 8132653
4. a 5,10-methylenetetrahydrofolate + H+ + NADH => a 5-methyltetrahydrofolate + NAD+ (EC 1.5.1.20; 1.5.1.20-RXN)
   no enzyme is linked to this step in the database
5. reaction without a stored equation (RXN3O-22)
6. a tetrahydrofolate + ATP + formate => an N10-formyltetrahydrofolate + ADP + phosphate (EC 6.3.4.3; FORMATETHFLIG-RXN)
   enzyme: formate—tetrahydrofolate ligase, encoded by MIS1 (YBR084W), ADE3 (YGR204W)
   enzyme: formate—tetrahydrofolate ligase, encoded by ADE3 (YGR204W); evidence: PMID 1916088
   follows step 2
7. an N10-formyltetrahydrofolate + L-glutamate + ATP => an N10-formyltetrahydrofolate + ADP + phosphate (EC 6.3.2.17; FORMYLTHFGLUSYNTH-RXN)
   enzyme: folypolyglutamate synthetase, encoded by MET7 (YOR241W)
   enzyme: folyl-polyglutamate synthase, encoded by RMA1 (YKL132C)
8. a 5,10-methylenetetrahydrofolate + L-glutamate + ATP => a 5,10-methylenetetrahydrofolate + phosphate + ADP (EC 6.3.2.17; RXN0-2921)
   enzyme: folypolyglutamate synthetase, encoded by MET7 (YOR241W)
   enzyme: folyl-polyglutamate synthase, encoded by RMA1 (YKL132C)
   follows step 3
9. L-glutamate + a tetrahydrofolate + ATP => a tetrahydrofolate + phosphate + ADP (EC 6.3.2.17; FOLYLPOLYGLUTAMATESYNTH-RXN)
   enzyme: folylpolyglutamate synthetase, encoded by MET7 (YOR241W)
   enzyme: folyl-polyglutamate synthase, encoded by RMA1 (YKL132C)
   follows step 2
10. reaction without a stored equation (RXN3O-681)
   follows step 1

Genes (10): FOL3, DFR1, SHM1, SHM2, MIS1, ADE3, MET7, RMA1, MET13, MET12
